An enzyme

Reaction
* CMP-N-acetyl-beta-neuraminate + 1,2-diacyl-3-beta-D-galactosyl-sn-glycerol = CMP + 1,2-diacyl-3-[3-(N-acetyl-alpha-D-neuraminyl)-beta-D-galactosyl]-sn-glycerol

Reactions in KEGG
* CMP-N-acetylneuraminate + 1,2-Diacyl-3-beta-D-galactosyl-sn-glycerol <=> CMP + 1,2-Diacyl-3-[3-(alpha-D-N-acetylneuraminyl)-beta-D-galactosyl]-sn-glycerol (R03468)

Substrates
* CMP-N-acetyl-beta-neuraminate; 1,2-diacyl-3-beta-D-galactosyl-sn-glycerol

Products
* CMP; 1,2-diacyl-3-[3-(N-acetyl-alpha-D-neuraminyl)-beta-D-galactosyl]-sn-glycerol

Pathways
* Glycerolipid metabolism (map00561)

This enzyme is galactosyldiacylglycerol alpha-2,3-sialyltransferase.
EC 2.4.3.5
Class: Transferases > Glycosyltransferases > Sialyltransferases
Systematic name: CMP-N-acetyl-beta-neuraminate:1,2-diacyl-3-beta-D-galactosyl-sn-glycerol N-acetylneuraminyltransferase

Comment
* The beta-D-galactosyl residue of the oligosaccharide of glycoproteins may also act as acceptor.

History
* EC 2.4.3.5 created 1984 as EC 2.4.99.5, modified 1986, transferred 2022 to EC 2.4.3.5

References
* Pieringer J et al. Biosynthesis in vitro of sialosylgalactosyldiacylglycerol by mouse brain microsomes. J Biol Chem 256:12306-9 (1981) PMID:7298658
* Weinstein J et al. Purification of a Gal beta 1 to 4GlcNAc alpha 2 to 6 sialyltransferase and a Gal beta 1 to 3(4)GlcNAc alpha 2 to 3 sialyltransferase to homogeneity from rat liver. J Biol Chem 257:13835-44 (1982) PMID:7142179
* Weinstein J et al. Sialylation of glycoprotein oligosaccharides N-linked to asparagine. Enzymatic characterization of a Gal beta 1 to 3(4)GlcNAc alpha 2 to 3 sialyltransferase and a Gal beta 1 to 4GlcNAc alpha 2 to 6 sialyltransferase from rat liver. J Biol Chem 257:13845-53 (1982) PMID:7142180
